A drug

[Properties]
- Formula: C17H11ClN2O2S
- Exact mass: 342.0230
- Mol weight: 342.80

[Efficacy]
- Immunomodulator

This drug is Tilomisole (USAN/INN).
KEGG drug D06148

[Cross-references]
- CAS: 58433-11-7
- PubChem: 47207806
- PDB-CCD: R2D[PDBj]
- LigandBox: D06148
- NIKKAJI: J22.806K
